Methanogenesis: Coenzyme M in Methanothermobacter thermautotrophicus str. Delta H
Subsystem of Casini2022 - genome scale metabolic model (iMTD22IC) of Methanothermobacter thermautotrophicus Delta H (BioModels MODEL2211290001), a genome-scale metabolic model of Methanothermobacter thermautotrophicus str. Delta H. It holds 5 reactions and 7 genes.

1. ComA: Phosphosulfolactate synthase, EC 4.4.1.19
   Sulfite + Phosphoenolpyruvate, PEP <-> (2R)-O-Phospho-3-sulfolactate  (cytosol)
   Genes: ISG35_08020

2. ComB: 2-Phosphosulfolactate phosphatase, EC 3.1.3.71
   (2R)-O-Phospho-3-sulfolactate + H2O <-> (2R)-3-Sulfolactate + Phosphate  (cytosol)
   Genes: ISG35_05620

3. ComC: Sulfolactate dehydrogenase, EC 1.1.1.337
   (2R)-3-Sulfolactate + NAD+ <-> 3-Sulfopyruvate + NADH + Intracellular proton, H+_c  (cytosol)
   Genes: ISG35_05735

4. ComDE: Sulfopyruvate decarboxylase, EC 4.1.1.79
   3-Sulfopyruvate + Intracellular proton, H+_c <-> Sulfoacetaldehyde + CO2  (cytosol)
   Genes: ISG35_05740 and ISG35_05745

5. Sulfoacetaldehyde dehydrogenase, CoM formation (SUM)
   Sulfoacetaldehyde + Hydrogen sulfide + 3 Intracellular proton, H+_c + reduced ferredoxin <-> coenzyme M, 2-mercaptoethanesulfonate, 2-mercaptoethanesulphonic acid + H2O + oxidized ferredoxin  (cytosol)
   Genes: ISG35_08070 and ISG35_03390

Genes: ISG35_08020, ISG35_05620, ISG35_05735, ISG35_05740, ISG35_05745, ISG35_08070, ISG35_03390